Curated chemical-gene interactions, Comparative Toxicogenomics Database
Organism: organism not stated

The compound results in decreased activity of protein:
- MTOR (PMID 21322566)

Compound: (5-(2,4-bis((3S)-3-methylmorpholin-4-yl)pyrido(2,3-d)pyrimidin-7-yl)-2-methoxyphenyl)methanol (MeSH C546624)
